Possible Drosophila melanogaster genes, matched automatically to the figure's text: mv, ci, adp, cl, Low, na, pi, Wnk, Mo25, fray, NKCC, Irk1, Irk2

Paper: PMC6230732
Pathway figure: Model of WNK-SPAK/OSR1 [with no lysine (K) kinase-Ste20-related proline/alanine-rich kinase/oxidative stress response 1] signaling in the Drosophila renal tubule
